# C-methyltransferase
KEGG ortholog K12710
Symbol: novU
EC: 2.1.1.-

## Reactions catalysed
- S-Adenosyl-L-methionine + dTDP-4-oxo-6-deoxy-D-allose <=> S-Adenosyl-L-homocysteine + dTDP-4-oxo-5-C-methyl-L-rhamnose (R11020)

## Pathways
- Polyketide sugar unit biosynthesis (map00523)
- Metabolic pathways (map01100)
- Biosynthesis of secondary metabolites (map01110)
- Biosynthesis of nucleotide sugars (map01250)

## Modules
- dTDP-beta-L-noviose biosynthesis (M00795)

## References
- Steffensky M et al. Identification of the novobiocin biosynthetic gene cluster of Streptomyces spheroides NCIB 11891. Antimicrob Agents Chemother 44:1214-22 (2000) doi:10.1128/AAC.44.5.1214-1222.2000
- Tello M et al. Characterisation of Streptomyces spheroides NovW and revision of its functional assignment to a dTDP-6-deoxy-D-xylo-4-hexulose 3-epimerase. Chem Commun (Camb) 1079-81 (2006) doi:10.1039/b515763c
